An enzyme

[Reaction]
(R,R)-tartrate = D-glycerate + CO2

[Reactions in KEGG]
(R,R)-Tartaric acid <=> D-Glycerate + CO2 (R01751)

[Substrates]
(R,R)-tartrate

[Products]
D-glycerate; CO2

The enzyme described above: tartrate decarboxylase
EC 4.1.1.73
Class: Lyases > Carbon-carbon lyases > Carboxy-lyases
Systematic name: (R,R)-tartrate carboxy-lyase (D-glycerate-forming)
Also called: (R,R)-tartrate carboxy-lyase

[Orthologs]
tartrate dehydrogenase/decarboxylase / D-malate dehydrogenase (ttuC, dmlA, K07246): E. coli dmlA

[History]
EC 4.1.1.73 created 1992

[References]
Furuyoshi S et al. Enzymatic production of D-glycerate from L-tartrate. Agric Biol Chem 53:2101-2105 (1989)
